Organism: Paraburkholderia xenovorans (strain LB400)

Sub-pathway: 5-aminolevulinate from L-glutamyl-tRNA(Glu)
Step 1 of 2: Glutamyl-tRNA reductase, gene hemA (Bxeno_A3958), UniProt Q13TU3, EC 1.2.1.70
  (S)-4-amino-5-oxopentanoate + tRNA(Glu) + NADP(+) = L-glutamyl-tRNA(Glu) + NADPH + H(+) [RHEA:12344]
  Evidence for the pathway: by sequence model
Step 2 of 2: Glutamate-1-semialdehyde 2,1-aminomutase, gene hemL (Bxeno_A3511), UniProt Q13V40, EC 5.4.3.8
  (S)-4-amino-5-oxopentanoate = 5-aminolevulinate [RHEA:14265]
  Cofactors: pyridoxal 5'-phosphate
  Location: Cytoplasm
  Evidence for the pathway: by sequence model

Sub-pathway: coproporphyrinogen-III from 5-aminolevulinate
Step 4 of 4: Uroporphyrinogen decarboxylase, gene hemE (Bxeno_A4345), UniProt Q13SQ6, EC 4.1.1.37
  uroporphyrinogen III + 4 H(+) = coproporphyrinogen III + 4 CO2 [RHEA:19865]
  Location: Cytoplasm
  Function: Catalyzes the decarboxylation of four acetate groups of uroporphyrinogen-III to yield coproporphyrinogen-III.
  Evidence for the pathway: by sequence model

Sub-pathway: protoporphyrinogen-IX from coproporphyrinogen-III (O2 route)
Step 1 of 1: Oxygen-dependent coproporphyrinogen-III oxidase, gene hemF (Bxeno_A1183), UniProt Q142L8, EC 1.3.3.3
  coproporphyrinogen III + O2 + 2 H(+) = protoporphyrinogen IX + 2 CO2 + 2 H2O [RHEA:18257]
  Cofactors: a divalent metal cation
  Location: Cytoplasm
  Function: Involved in the heme biosynthesis. Catalyzes the aerobic oxidative decarboxylation of propionate groups of rings A and B of coproporphyrinogen-III to yield the vinyl groups in protoporphyrinogen-IX.
  Evidence for the pathway: by sequence model

Pathway: protoporphyrin-IX biosynthesis (porphyrin-containing compound metabolism) in Paraburkholderia xenovorans (strain LB400).
